Caption: Chronic iAs exposure inhibits ATM activation (ATM-pSer1981) and downstream ATM signaling (measured by CHEK2-pThr68). Reduction of CHEK2 activation (CHEK-pThr68) may lead to reduced downstream signaling which mediates cell cycle checkpoints required for DSB repair prior to cell division. Chronic iAs exposure may reduce ATM activation by inhibition of MRN activity (dotted inhibitory line) which is required for initial ATM activation. Protein Phosphatase 2A (PP2A) and 5 (PP5) are required for ATM dephosphorylation.
Paper: Chronic Arsenic Exposure Suppresses ATM Pathway Activation in Human Keratinocytes. Alexandra N. Nail, et al. Toxicol Appl Pharmacol. ;446:116042-116042. PMC9318262, F7
Pathway figure: Chronic Arsenic Exposure Suppresses ATM Pathway Activation in Human Keratinocytes
